Organism: Homo sapiens

Receptors in cell-cell communication lists:
- CCR2 (C-C chemokine receptor type 2): listed by iTALK; cytokine

Ligand: CCL12